# MtaR regulon

Organism: Streptococcus uberis 0140J
Source: RegPrecise 3
Regulator type: Transcription factor
Regulation mode: repressor
Size: 9 genes in 3 operons
Method: comparative genomics reconstruction; positions are relative to the first gene's start codon

Regulated operons:
- fhs. Site: TAAAGATATACACTATA at -129 (score 4.6). Genes: fhs (SUB0942): Formate--tetrahydrofolate ligase (EC 6.3.4.3).
- COG1912-mtsA-mtsB-mtsC. Site: TATAGTTTTAGACTATA at -106 (score 6.3). Genes: COG1912 (SUB0314): Conserved hypothetical protein; mtsA (SUB0313): Substrate-specific component MtsA of methionine-regulated ECF transporter; mtsB (SUB0312): Duplicated ATPase component MtsB of energizing module of methionine-regulated ECF transporter; mtsC (SUB0311): Transmembrane component MtsC of energizing module of methionine-regulated ECF transporter.
- metQ-hmrB-metN-metP. Site: TATAGTTTTAAGCTATA at -101 (score 6.3). Genes: metQ (SUB0366): Methionine ABC transporter, substrate-binding protein; hmrB (SUB0367): N-acyl-L-amino acid amidohydrolase (EC 3.5.1.14); metN (SUB0368): Methionine ABC transporter, ATP-binding protein; metP (SUB0369): Methionine ABC transporter, permease protein.

Biological process: Methionine metabolism
Effector: Homocysteine
Regulator family: LysR
Regulator locus tag: SUB1044
Regulog: MtaR - Streptococcaceae
